ethyl tert-butyl ether
Homo sapiens, Comparative Toxicogenomics Database, MeSH C098546

Interactions in context:
- CYP2A6 protein results in increased metabolism of ethyl tert-butyl ether (PMID 11504148)
